Organism: Homo sapiens
Category: Metabolite Pathway / Metabolic

## Summary
Diazolidinylurea is a drug that is not metabolized by the human body as determined by current research and biotransformer analysis. Diazolidinylurea passes through the liver and is then excreted from the body mainly through the kidney.

## Proteins
Solute carrier organic anion transporter family member 1B1 (SLCO1B1, Q9Y6L6)

## Compounds and other labels in the diagram
Liver

## References
PMID 29126136, PMID 10358072, PMID 10601278, PMID 10644574

Pathway: Diazolidinylurea Drug Metabolism (SMP0130749)